MNXR205467: reaction in the MetaNetX namespace

Reaction: (S)-carnitine (MNXM1105736) [side 1] + Tetracosapentaenoyl carnitine (MNXM9140) [side 2] = (S)-carnitine (MNXM1105736) [side 2] + Tetracosapentaenoyl carnitine (MNXM9140) [side 1]
Mass and charge balanced. Transport between compartments.
Compounds:
- (S)-carnitine (MNXM1105736; chebi:11060), C7H15NO3, charge 0, SMILES C[N+](C)(C)C[C@@H](O)CC(=O)[O-]
- Tetracosapentaenoyl carnitine (MNXM9140; biggM:tetpent6crn), C31H51NO4, charge 0, SMILES CCCCCC=CCC=CCC=CCC=CCC=CCCCCC(=O)OC(CC(=O)[O-])C[N+](C)(C)C

The same reaction in each source database:
- VMH HMR_2928: L-Carnitine [endoplasmic reticulum] + tetracosapentaenoyl carnitine [cytosol] => L-Carnitine [cytosol] + tetracosapentaenoyl carnitine [endoplasmic reticulum]
